Type: protein
Organism: Homo sapiens

Targets:
- [this protein] up-regulates Epithelial-mesenchymal_transition (phenotype) (indirect). PMID 27476001
- [this protein] stabilizes HIF1A (indirect). PMID 27476001
- [this protein] down-regulates RORC (indirect). PMID 23723244
- [this protein] represses the expression of IFNG by transcriptional regulation (indirect). PMID 20064070

Regulator: PROX1
Identifier: Q92786
Protein name: Prospero homeobox protein 1